MNXR101536: Omega-3 desaturase (18:3(9Z,12Z,15Z)/16:2(7Z,10Z)) (MGDG)

Reaction: Monogalactosyldiacylglycerol (1-(9Z,12Z)-octadecadienoyl,2-(7Z,10Z)-hexadecadienoyl, 18:2(9Z,12Z)/16:2(7Z,10Z)) + an oxidized ferredoxin [iron-sulfur] cluster + O2 + 4 NADPH = Monogalactosyldiacylglycerol (1-(9Z,12Z,15Z)-octadecatrienoyl,2-(7Z,10Z)-hexadecadienoyl, 18:3(9Z,12Z,15Z)/16:2(7Z,10Z)) + a reduced ferredoxin [iron-sulfur] cluster + 4 NADP(+) + 2 H2O
Not balanced or not checked.
Compounds:
- Monogalactosyldiacylglycerol (1-(9Z,12Z)-octadecadienoyl,2-(7Z,10Z)-hexadecadienoyl, 18:2(9Z,12Z)/16:2(7Z,10Z)) (MNXM145909; biggM:mgdg1829Z12Z1627Z10Z)
- an oxidized ferredoxin [iron-sulfur] cluster (MNXM178; metacycM:Oxidized-ferredoxins), Fe2S2*8, charge 2, SMILES [*][*][Fe+3]1([*][*])[S-2][Fe+3]([*][*])([*][*])[S-2]1
- O2 (MNXM735438; chebi:15379), O2, charge 0, SMILES O=O
- NADPH (MNXM738702; chebi:57783), C21H26N7O17P3, charge -4, SMILES NC(=O)C1=CN([C@@H]2O[C@H](COP(=O)([O-])OP(=O)([O-])OC[C@H]3O[C@@H](N4C=NC5=C4N=CN=C5N)[C@H](OP(=O)([O-])[O-])[C@@H]3O)[C@@H](O)[C@H]2O)C=CC1
- Monogalactosyldiacylglycerol (1-(9Z,12Z,15Z)-octadecatrienoyl,2-(7Z,10Z)-hexadecadienoyl, 18:3(9Z,12Z,15Z)/16:2(7Z,10Z)) (MNXM146296; biggM:mgdg1839Z12Z15Z1627Z10Z)
- a reduced ferredoxin [iron-sulfur] cluster (MNXM169; metacycM:Reduced-ferredoxins), Fe2S2*8, charge 1, SMILES [*][*][Fe+2]1([*][*])[S-2][Fe+3]([*][*])([*][*])[S-2]1
- NADP(+) (MNXM5; chebi:58349), C21H25N7O17P3, charge -3, SMILES NC(=O)C1=CC=C[N+]([C@@H]2O[C@H](COP(=O)([O-])OP(=O)([O-])OC[C@H]3O[C@@H](N4C=NC5=C4N=CN=C5N)[C@H](OP(=O)([O-])[O-])[C@@H]3O)[C@@H](O)[C@H]2O)=C1
- H2O (WATER; mnx:WATER), H2O, charge 0, SMILES [H]O[H]

The same reaction in each source database:
- BiGG MGDGW3DS1839Z12Z15Z1627Z10Z (Omega-3 desaturase (18:3(9Z,12Z,15Z)/16:2(7Z,10Z)) (MGDG)): Reduced ferredoxin + 2 H2O H2O + Monogalactosyldiacylglycerol (1-(9Z,12Z,15Z)-octadecatrienoyl,2-(7Z,10Z)-hexadecadienoyl, 18:3(9Z,12Z,15Z)/16:2(7Z,10Z)) + 4 Nicotinamide adenine dinucleotide phosphate = Oxidized ferredoxin + Monogalactosyldiacylglycerol (1-(9Z,12Z)-octadecadienoyl,2-(7Z,10Z)-hexadecadienoyl, 18:2(9Z,12Z)/16:2(7Z,10Z)) + 4 Nicotinamide adenine dinucleotide phosphate - reduced + O2 O2
- ModelSEED rxn34981 (omega-3 desaturase (18:3(9Z,12Z,15Z)/16:2(7Z,10Z)) (MGDG); R_MGDGW3DS1839Z12Z15Z1627Z10Z): 4 NADPH + O2 + Oxidizedferredoxin + Monogalactosyldiacylglycerol (1-(9Z,12Z)-octadecadienoyl,2-(7Z,10Z)-hexadecadienoyl, 18:2(9Z,12Z)/16:2(7Z,10Z)) = 2 H2O + 4 NADP + Reducedferredoxin + Monogalactosyldiacylglycerol (1-(9Z,12Z,15Z)-octadecatrienoyl,2-(7Z,10Z)-hexadecadienoyl, 18:3(9Z,12Z,15Z)/16:2(7Z,10Z))
